YBL111C (SGD:S000002151)
GO-CAM causal activity model. Organism: Saccharomyces cerevisiae S288C.

Annotated activities:
- YBL111C has no recorded biological process [GO_REF:0000015]
- YBL111C has no recorded molecular function [GO_REF:0000015]
Other statements:
- YBL111C (located in mitochondrion) [PMID 22842922]